MNXR182597: Ornithine ketoacid aminotransferase

Reaction: L-glutamate 5-semialdehyde (MNXM1093051) + L-methionine (MNXM738804) = 4-methylsulfanyl-2-oxobutanoate (MNXM276) + L-ornithine (MNXM741175)
Mass and charge balanced.
Compounds:
- L-glutamate 5-semialdehyde (MNXM1093051; chebi:58066), C5H9NO3, charge 0, SMILES [NH3+][C@@H](CCC=O)C(=O)[O-]
- L-methionine (MNXM738804; chebi:57844), C5H11NO2S, charge 0, SMILES CSCC[C@H]([NH3+])C(=O)[O-]
- 4-methylsulfanyl-2-oxobutanoate (MNXM276; chebi:16723), C5H7O3S, charge -1, SMILES CSCCC(=O)C(=O)[O-]
- L-ornithine (MNXM741175; chebi:46911), C5H13N2O2, charge 1, SMILES [NH3+]CCC[C@H]([NH3+])C(=O)[O-]
EC numbers: 2.6.1.13 (ornithine aminotransferase)

The same reaction in each source database:
- ModelSEED rxn38905 (Ornithine ketoacid aminotransferase; ORNITHINE--OXO-ACID-AMINOTRANSFERASE-RXN.m.chlamyexp.CPD-479_MET; Ornithine aminotransferase; Ornithine--oxo-acid aminotransferase): Ornithine + 4-methylthio 2-oxobutyrate = L-Methionine + L-Glutamate5-semialdehyde
